Reaction: GmhA + GmhB <-> Enzyme-complex (SABIO-RK)

Mycobacterium tuberculosis: enzyme, gmhB (P9WMV3), gmhA (P9WGG1). Source: Structural and functional characterization of M. tuberculosis sedoheptulose-7-phosphate isomerase, a critical enzyme involved in lipopolysaccharide biosynthetic pathway (PMID 33257730).
  - GmhA + GmhB => Enzyme-complex